Organism: Streptococcus pneumoniae

Member: UTP--glucose-1-phosphate uridylyltransferase, gene cap3C, UniProt Q54800, EC 2.7.7.9
  alpha-D-glucose 1-phosphate + UTP + H(+) = UDP-alpha-D-glucose + diphosphate [RHEA:19889]
Member: Tyrosine-protein phosphatase CpsB, gene cpsB, UniProt Q54518, EC 3.1.3.48
  O-phospho-L-tyrosyl-[protein] + H2O = L-tyrosyl-[protein] + phosphate [RHEA:10684]
  Cofactors: Mn(2+)
  Function: Dephosphorylates CpsD. Involved in the regulation of capsular polysaccharide biosynthesis.
Member: Capsular polysaccharide biosynthesis protein CpsC, gene cpsC, UniProt Q54519
  Location: Cell membrane; Multi-pass membrane protein
  Function: Required for CpsD phosphorylation. Involved in the regulation of capsular polysaccharide biosynthesis. May be part of a complex that directs the coordinated polymerization and export to the cell surface of the capsular polysaccharide.
Member: Tyrosine-protein kinase CpsD, gene cpsD, UniProt Q54520, EC 2.7.10.2
  L-tyrosyl-[protein] + ATP = O-phospho-L-tyrosyl-[protein] + ADP + H(+) [RHEA:10596]
  Regulation: Dephosphorylated and activated by CpsB.
  Location: Cytoplasm

Pathway: capsule polysaccharide biosynthesis (capsule biogenesis) in Streptococcus pneumoniae.
